Reaction: Ox-Thioredoxin (MNXM729080) + 2 e(-) (MNXM861) = Red-Thioredoxin (MNXM741336)
Not balanced or not checked.
Compounds:
- Ox-Thioredoxin (MNXM729080; seedM:cpd27735), C10H13N4O4S2*4, charge 1, SMILES [*][NH2+]C1CSSCC(C([*])=O)NC(=O)C([*])NC(=O)C([*])NC1=O
- e(-) (MNXM861; chebi:10545)
- Red-Thioredoxin (MNXM741336; seedM:cpd28060), C10H14N4O4S2*4, charge 0, SMILES [*][NH2+]C(C[S-])C(=O)NC([*])C(=O)NC([*])C(=O)NC(CS)C([*])=O

The same reaction in each source database:
- ModelSEED: 2 H+ + 2 e- + Ox-Thioredoxin = Red-Thioredoxin

Names: THIOREDOXIN-RXN.c

Source identifiers: ModelSEED rxn27319
MetaNetX MNXR178019
